oxazepam glucuronide
Homo sapiens, Comparative Toxicogenomics Database, MeSH C026256

Interactions in context:
- UGT1A9 protein results in increased abundance of oxazepam glucuronide (PMID 12386133)
- UGT2B15 protein results in increased abundance of oxazepam glucuronide (PMID 12386133)
- UGT2B15 protein SNP results in increased abundance of oxazepam glucuronide (PMID 12386133)
- UGT2B7 protein results in increased abundance of oxazepam glucuronide (PMID 12386133)
- UGT2B7 protein results in increased chemical synthesis of oxazepam glucuronide (PMID 7773302)
